MNXR137242: Acyl-coenzyme A oxidase

Reaction: 3-hydroxydecanoyl-CoA (MNXM10026) = trans-2-decaenoyl-CoA (MNXM22113) + H2O (WATER)
Not balanced or not checked.
Compounds:
- 3-hydroxydecanoyl-CoA (MNXM10026; chebi:86041), C31H50N7O18P3S, charge -4, SMILES CCCCCCCC(O)CC(=O)SCCNC(=O)CCNC(=O)[C@H](O)C(C)(C)COP(=O)([O-])OP(=O)([O-])OC[C@H]1O[C@@H](N2C=NC3=C2N=CN=C3N)[C@H](O)[C@@H]1OP(=O)([O-])[O-]
- trans-2-decaenoyl-CoA (MNXM22113; seedM:cpd16842)
- H2O (WATER; mnx:WATER), H2O, charge 0, SMILES [H]O[H]

The same reaction in each source database:
- ModelSEED rxn12961 (Acyl-coenzyme A oxidase; FOX1_5): H2O + trans-2-decaenoyl-CoA = 3-hydroxydecanoyl-CoA
